# Biosynthesis of type II polyketide backbone
KEGG reference pathway map01056
Class: Metabolism > Metabolism of terpenoids and polyketides

## Type II polyketide backbone biosynthesis, acyl-CoA + malonyl-CoA => polyketide (module M00778)
1. Malonyl-CoA => 3,5,7,9,11,13,15-Heptaoxo-hexadecanoyl-[acp]. Reaction R09258: 8 Malonyl-CoA + Acyl-carrier protein <=> 3,5,7,9,11,13,15-Heptaoxo-hexadecanoyl-[acp] + 8 CO2 + 8 CoA [EC 2.3.1.-]. Catalysed by minimal PKS ketosynthase (KS/KS alpha) (actI1, oxyA, K05551); minimal PKS chain-length factor (CLF/KS beta) (actI2, oxyB, K05552); minimal PKS acyl carrier protein (actI3, oxyC, K05553).
2. Reaction R09259: 3,5,7,9,11,13,15-Heptaoxo-hexadecanoyl-[acp] <=> 7,9,12-Octaketide intermediate 1. Catalysed by minimal PKS ketosynthase (KS/KS alpha) (actI1, oxyA, K05551); minimal PKS chain-length factor (CLF/KS beta) (actI2, oxyB, K05552); minimal PKS acyl carrier protein (actI3, oxyC, K05553).
3. 7,9,12-Octaketide intermediate 1 => 7,9,12-Octaketide intermediate 2. Reaction R09262: 7,9,12-Octaketide intermediate 1 + NADPH + H+ <=> 7,9,12-Octaketide intermediate 2 + NADP+ [EC 1.1.1.-]. Catalysed by ketoreductase (actIII, oxyJ, K12420).
4. 7,9,12-Octaketide intermediate 2 => 7,9,12-Octaketide intermediate 3. Reaction R09265: 7,9,12-Octaketide intermediate 2 <=> 7,9,12-Octaketide intermediate 3 + 2 H2O [EC 4.2.1.-]. Catalysed by aromatase (actVII, K05554).
5. 7,9,12-Octaketide intermediate 3 => Octaketide bicyclic intermediate. Reaction R09305: 7,9,12-Octaketide intermediate 3 <=> Octaketide bicyclic intermediate + H2O [EC 4.-.-.-]. Catalysed by cyclase (actIV, K05555).
6. From the substrate of step 1: Malonamoyl-[acyl-carrier protein] + Malonyl-CoA => 18-Carbamoyl-3,5,7,9,11,13,15,17-octaoxooctadecanoyl-[acp]. Reaction R11516: Malonamoyl-[acyl-carrier protein] + 8 Malonyl-CoA <=> 18-Carbamoyl-3,5,7,9,11,13,15,17-octaoxooctadecanoyl-[acp] + 8 CO2 + 8 CoA [EC 2.3.1.260]. Catalysed by minimal PKS ketosynthase (KS/KS alpha) (actI1, oxyA, K05551); minimal PKS chain-length factor (CLF/KS beta) (actI2, oxyB, K05552); minimal PKS acyl carrier protein (actI3, oxyC, K05553).
7. 18-Carbamoyl-3,5,7,9,11,13,15,17-octaoxooctadecanoyl-[acp] => C-9 Reduced nonaketamide. Reaction R06642: 18-Carbamoyl-3,5,7,9,11,13,15,17-octaoxooctadecanoyl-[acp] + NADPH + H+ <=> C-9 Reduced nonaketamide + NADP+ [EC 1.1.1.-]. Catalysed by ketoreductase (actIII, oxyJ, K12420).
8. C-9 Reduced nonaketamide => Nonaketamide monocyclic intermediate. Reaction R09187: C-9 Reduced nonaketamide <=> Nonaketamide monocyclic intermediate + 2 H2O [EC 4.2.1.-]. Catalysed by bifunctional cyclase/aromatase (oxyK, K14249).
9. Reaction R09188: Nonaketamide monocyclic intermediate <=> Nonaketamide tricyclic intermediate. Catalysed by cyclase (oxyN, snoaM, K14250).
10. From the substrate of step 6: Malonyl-CoA => 3,5,7,9,11,13,15,17,19-Nonaoxo-eicosanoyl-[acp]. Reaction R06643: 10 Malonyl-CoA + Acyl-carrier protein <=> 3,5,7,9,11,13,15,17,19-Nonaoxo-eicosanoyl-[acp] + 10 CO2 + 10 CoA [EC 2.3.1.235, 2.3.1.-]. Catalysed by minimal PKS ketosynthase (KS/KS alpha) (actI1, oxyA, K05551); minimal PKS chain-length factor (CLF/KS beta) (actI2, oxyB, K05552); minimal PKS acyl carrier protein (actI3, oxyC, K05553).
11. Reaction R09260: 3,5,7,9,11,13,15,17,19-Nonaoxo-eicosanoyl-[acp] <=> 7,9,12-Decaketide intermediate 1.
12. 7,9,12-Decaketide intermediate 1 => 7,9,12-Decaketide intermediate 2. Reaction R09263: 7,9,12-Decaketide intermediate 1 + NADPH + H+ <=> 7,9,12-Decaketide intermediate 2 + NADP+ [EC 1.1.1.-]. Catalysed by ketoreductase (actIII, oxyJ, K12420).
13. 7,9,12-Decaketide intermediate 2 => 7,9,12-Decaketide intermediate 3. Reaction R09266: 7,9,12-Decaketide intermediate 2 <=> 7,9,12-Decaketide intermediate 3 + 2 H2O [EC 4.2.1.-]. Catalysed by bifunctional aromatase (cyclase/dehydratase) (snoaE, aknE1, K15884).
14. Reaction R09325: 7,9,12-Decaketide intermediate 3 <=> Deoxynogalonate. Catalysed by cyclase (oxyN, snoaM, K14250).
15. From the product of step 10: 3,5,7,9,11,13,15,17,19-Nonaoxo-eicosanoyl-[acp] => 7,12-Decaketide intermediate 1. Reaction R09268: 3,5,7,9,11,13,15,17,19-Nonaoxo-eicosanoyl-[acp] <=> 7,12-Decaketide intermediate 1 + H2O [EC 4.2.1.-]. Catalysed by C7-C12 aromatase (ARO/CYC) (mtmQ, K15885).
16. Reaction R09350: 7,12-Decaketide intermediate 1 <=> Decaketide tricyclic intermediate. Catalysed by cyclase (oxyN, snoaM, K14250).
17. From the product of step 10: 3,5,7,9,11,13,15,17,19-Nonaoxo-eicosanoyl-[acp] => 9,14-Decaketide intermediate 1. Reaction R09269: 3,5,7,9,11,13,15,17,19-Nonaoxo-eicosanoyl-[acp] <=> 9,14-Decaketide intermediate 1 + 2 H2O [EC 2.3.1.235, 4.2.1.-]. Catalysed by multifunctional cyclase / dehydratase / O-methyltransferase (tcmN, K15886).

## Further reactions
  Acetyl-CoA + Malonyl-CoA => 3,5,7,9,11,13,15-Heptaoxo-hexadecanoyl-[acp]. Reaction R06635: Acetyl-CoA + 7 Malonyl-CoA + Acyl-carrier protein <=> 3,5,7,9,11,13,15-Heptaoxo-hexadecanoyl-[acp] + 7 CO2 + 7 CoA [EC 2.3.1.-]. Catalysed by minimal PKS ketosynthase (KS/KS alpha) (actI1, oxyA, K05551); minimal PKS chain-length factor (CLF/KS beta) (actI2, oxyB, K05552); minimal PKS acyl carrier protein (actI3, oxyC, K05553).
  Butanoyl-CoA + Malonyl-CoA => 3,5,7,9,11,13,15-Heptaoxo-octadecanoyl-[acp]. Reaction R06637: Butanoyl-CoA + 7 Malonyl-CoA + Acyl-carrier protein <=> 3,5,7,9,11,13,15-Heptaoxo-octadecanoyl-[acp] + 7 CO2 + 7 CoA [EC 2.3.1.-]. Catalysed by minimal PKS ketosynthase (KS/KS alpha) (actI1, oxyA, K05551); minimal PKS chain-length factor (CLF/KS beta) (actI2, oxyB, K05552); minimal PKS acyl carrier protein (actI3, oxyC, K05553).
  Malonyl-CoA + Propanoyl-CoA => 3,5,7,9,11,13,15,17,19-Nonaoxo-henicosanoyl-[acp]. Reaction R06644: Propanoyl-CoA + 9 Malonyl-CoA + Acyl-carrier protein <=> 3,5,7,9,11,13,15,17,19-Nonaoxo-henicosanoyl-[acp] + 9 CO2 + 9 CoA [EC 2.3.1.-]. Catalysed by minimal PKS ketosynthase (KS/KS alpha) (actI1, oxyA, K05551); minimal PKS chain-length factor (CLF/KS beta) (actI2, oxyB, K05552); minimal PKS acyl carrier protein (actI3, oxyC, K05553).
  Reaction R09261: 3,5,7,9,11,13,15,17,19-Nonaoxo-henicosanoyl-[acp] <=> 7,9,12-Decaketide intermediate 4.
  Links 7,9,12-Decaketide intermediate 4 and 7,9,12-Decaketide intermediate 5. Reaction R09264: 7,9,12-Decaketide intermediate 4 + NADPH + H+ <=> 7,9,12-Decaketide intermediate 5 + NADP+ [EC 1.1.1.-]. Catalysed by ketoreductase (actIII, oxyJ, K12420).
  Links 7,9,12-Decaketide intermediate 5 and 7,9,12-Decaketide intermediate 6. Reaction R09267: 7,9,12-Decaketide intermediate 5 <=> 7,9,12-Decaketide intermediate 6 + 2 H2O [EC 4.2.1.-]. Catalysed by bifunctional aromatase (cyclase/dehydratase) (snoaE, aknE1, K15884).
  Butanoyl-CoA + Malonyl-CoA => 3,5,7,9,11,13,15,17,19-Nonaoxo-docosanoyl-[acp]. Reaction R06645: Butanoyl-CoA + 9 Malonyl-CoA + Acyl-carrier protein <=> 3,5,7,9,11,13,15,17,19-Nonaoxo-docosanoyl-[acp] + 9 CO2 + 9 CoA [EC 2.3.1.-]. Catalysed by minimal PKS ketosynthase (KS/KS alpha) (actI1, oxyA, K05551); minimal PKS chain-length factor (CLF/KS beta) (actI2, oxyB, K05552); minimal PKS acyl carrier protein (actI3, oxyC, K05553).

## Modules
  Type II polyketide backbone biosynthesis, acyl-CoA + malonyl-CoA => polyketide (M00778)

## Related pathways
  Tetracycline biosynthesis (map00253)
  Valine, leucine and isoleucine degradation (map00280)
  Pyruvate metabolism (map00620)
  Butanoate metabolism (map00650)
  Biosynthesis of type II polyketide products (map01057)

## References
  Rawlings BJ. Biosynthesis of polyketides (other than actinomycete macrolides). Nat Prod Rep 16:425-84 (1999) doi:10.1039/A900566H
  Hertweck C et al. Type II polyketide synthases: gaining a deeper insight into enzymatic teamwork. Nat Prod Rep 24:162-90 (2007) doi:10.1039/b507395m
  Moore BS and Hertweck C. Biosynthesis and attachment of novel bacterial polyketide synthase starter units. Nat Prod Rep 19:70-99 (2002) doi:10.1039/b003939j
  Keatinge-Clay AT et al. An antibiotic factory caught in action. Nat Struct Mol Biol 11:888-93 (2004) doi:10.1038/nsmb808
  Ridley CP et al. Evolution of polyketide synthases in bacteria. Proc Natl Acad Sci U S A 105:4595-600 (2008) doi:10.1073/pnas.0710107105
  Pickens LB and Tang Y. Oxytetracycline biosynthesis. J Biol Chem 285:27509-15 (2010) doi:10.1074/jbc.R110.130419
  Petkovic H et al. Disruption of an aromatase/cyclase from the oxytetracycline gene cluster of Streptomyces rimosus results in production of novel polyketides with shorter chain lengths. J Biol Chem 274:32829-34 (1999) doi:10.1016/S0021-9258(17)46583-5
  Zhou H et al. Cyclization of aromatic polyketides from bacteria and fungi. Nat Prod Rep 27:839-68 (2010) doi:10.1039/b911518h
  Korman TP et al. Inhibition kinetics and emodin cocrystal structure of a type II polyketide ketoreductase. Biochemistry 47:1837-47 (2008) doi:10.1021/bi7016427
  Kantola J et al. Folding of the polyketide chain is not dictated by minimal polyketide synthase in the biosynthesis of mithramycin and anthracycline. Chem Biol 4:751-5 (1997) PMID:9375253
  Kunnari T et al. Incorrectly folded aromatic polyketides from polyketide reductase deficient mutants. Bioorg Med Chem Lett 9:2639-42 (1999) doi:10.1016/S0960-894X(99)00439-4
  Tsai SC and Ames BD. Structural enzymology of polyketide synthases. Methods Enzymol 459:17-47 (2009) doi:10.1016/S0076-6879(09)04602-3
  Korman TP et al. Structural analysis of actinorhodin polyketide ketoreductase: cofactor binding and substrate specificity. Biochemistry 43:14529-38 (2004) doi:10.1021/bi048133a
  Hadfield AT et al. The crystal structure of the actIII actinorhodin polyketide reductase: proposed mechanism for ACP and polyketide binding. Structure 12:1865-75 (2004) doi:10.1016/j.str.2004.08.002
  Kantola J et al. Elucidation of anthracyclinone biosynthesis by stepwise cloning of genes for anthracyclines from three different Streptomyces spp. Microbiology 146 ( Pt 1):155-63 (2000) doi:10.1099/00221287-146-1-155
  Bartel PL et al. Biosynthesis of anthraquinones by interspecies cloning of actinorhodin biosynthesis genes in streptomycetes: clarification of actinorhodin gene functions. J Bacteriol 172:4816-26 (1990) PMID:2394677
  Arthur CJ et al. The malonyl transferase activity of type II polyketide synthase acyl carrier proteins. Chem Biol 13:587-96 (2006) doi:10.1016/j.chembiol.2006.03.010
  Schneider G. Enzymes in the biosynthesis of aromatic polyketide antibiotics. Curr Opin Struct Biol 15:629-36 (2005) doi:10.1016/j.sbi.2005.10.002
  Summers RG et al. Nucleotide sequence of the tcmII-tcmIV region of the tetracenomycin C biosynthetic gene cluster of Streptomyces glaucescens and evidence that the tcmN gene encodes a multifunctional cyclase-dehydratase-O-methyl transferase. J Bacteriol 174:1810-20 (1992) PMID:1548230
  Ames BD et al. Crystal structure and functional analysis of tetracenomycin ARO/CYC: implications for cyclization specificity of aromatic polyketides. Proc Natl Acad Sci U S A 105:5349-54 (2008) doi:10.1073/pnas.0709223105
  Lombo F et al. The aureolic acid family of antitumor compounds: structure, mode of action, biosynthesis, and novel derivatives. Appl Microbiol Biotechnol 73:1-14 (2006) doi:10.1007/s00253-006-0511-6
  Krohn K (ed). Anthracycline Chemistry and Biology I : Biological Occurence and Biosynthesis, Synthesis and Chemistry Topics in Current Chemistry 282 (2008)
  PubMed ids linked to this entry: 10467738, 10509907, 10551844, 10658662, 11902441, 15286722, 15458634, 1548230, 15544323, 16263270, 16793516, 17013601, 17268612, 18205400, 18250311, 18388203, 19362634, 20358042, 20522541, 2394677, 9375253
